MSH6: pathway-derived functional interactions
Reactome functional interaction network. Organism: Homo sapiens.

- MSH6 acts on [catalysis, shared input] RPA1, RPA2, RPA3.
- MSH6 is acted on by [expression control] E2F1, SP3.
- MSH6 is functionally linked, without direction, to [same complex, shared input] EXO1, MLH1, MSH2, PCNA, PMS2.